L-asparagine biosynthesis in Klebsiella pneumoniae subsp. pneumoniae (strain ATCC 700721 / MGH 78578)

Class: Amino-acid biosynthesis

Sub-pathway: L-asparagine from L-aspartate (ammonia route)
Step 1 of 1: Aspartate--ammonia ligase, gene asnA (KPN78578_41080), UniProt A6TG48, EC 6.3.1.1
  L-aspartate + NH4(+) + ATP = L-asparagine + AMP + diphosphate + H(+) [RHEA:11372]
  Location: Cytoplasm
  Evidence for the pathway: by sequence model
